Metabolism and Physiological Effects of Tiglylglycine (SMP0126840, PW128445)

Organism: Homo sapiens
Category: Metabolite Pathway / Metabolic

Proteins
Short/branched chain specific acyl-CoA dehydrogenase, mitochondrial (ACADSB, P45954); Glycine N-acyltransferase (GLYAT, Q6IB77); Branched-chain-amino-acid aminotransferase

Genes in the diagram
BCAT2, BCKDHA

Compounds and other labels in the diagram
2-Methylbutyryl-CoA; 3-Methyl-2-oxovaleric acid; Carbon dioxide; Coenzyme A; FAD; Fatty acid; Glycine; Hydrogen; L-Glutamic acid; L-Isoleucine; NAD; Oxoglutaric acid; Thiamine pyrophosphate; Tiglyl-CoA; Tiglylglycine

Description
Tiglylglycine is an acyl glycine. Acyl glycines are normally minor metabolites of fatty acids. However, the excretion of certain acyl glycines is increased in several inborn errors of metabolism. In certain cases the measurement of these metabolites in body fluids can be used to diagnose disorders associated with mitochondrial fatty acid beta-oxidation. Acyl glycines are produced through the action of glycine N-acyltransferase (EC 2.3.1.13) which is an enzyme that catalyzes the chemical reaction: acyl-CoA + glycine < -- > CoA + N-acylglycine. Tiglylglycine is an intermediate product of the catabolism of isoleucine. An elevated level of tiglylglycine is identified in urine of patients with beta-ketothiolase deficiency or with disorders of propionate metabolism. Tiglyglycine is a biomarker for the consumption of cheese. Tiglyglycine (TG), an intermediate product of the catabolism of isoleucine, is increased in the urine of patients with beta-ketothiolase deficiency or with disorders of propionate metabolism. It is also implicated as a useful diagnostic marker in disorders of the respiratory chain. In the mitochondria, isoleucine is converted to 2-oxo-3-methylvaleric acid vis a transaminase. This is then converted into 2-methylbutyryl-CoA by the BCKADH complex. This is then converted to tiglyl-CoA by SBCAD which can then be made into tiglylglycine via glycine N-acyltransferase.

References
PMID 26317986, PMID 34986597, PMID 7923765, PMID 11013134, PMID 10832746, PMID 22475485, PMID 20305126, PMID 1420314, PMID 3245861, PMID 2708389, PMID 8406489, PMID 3693355, PMID 3278312, PMID 22326532, PMID 2365818, PMID 8651316, PMID 21844576